# APOOL
Organism: Homo sapiens
Identifier: Q6UXV4
Protein name: MICOS complex subunit MIC27

Regulation collected from pathway and interaction resources:
- AR (Androgen receptor) regulates transcription of APOOL [HTRIdb; PMID 20610535]

Intercellular roles and location: ecm, intracellular, transmembrane